Reaction: FMNH2 (MNXM1107623) + 2 Iron(III) chelated carboxymycobactin T (R=8 carbon, final carbon is carboxyl group) (MNXM11903) = FMN (MNXM1364147) + 2 Fe(2+) (MNXM1370983) + 2 Carboxymycobactin T (R=8 carbon, final carbon is carboxyl group) (MNXM8372)
Not balanced or not checked.
Compounds:
- FMNH2 (MNXM1107623; chebi:57618), C17H21N4O9P, charge -2, SMILES CC1=C(C)C=C2C(=C1)NC1=C(NC(=O)NC1=O)N2C[C@H](O)[C@H](O)[C@H](O)COP(=O)([O-])[O-]
- Iron(III) chelated carboxymycobactin T (R=8 carbon, final carbon is carboxyl group) (MNXM11903; biggM:fcmcbtt)
- FMN (MNXM1364147; chebi:17621), C17H21N4O9P, charge 0, SMILES CC1=C(C)C=C2C(=C1)N=C1C(=O)NC(=O)N=C1N2C[C@H](O)[C@H](O)[C@H](O)COP(=O)(O)O
- Fe(2+) (MNXM1370983; chebi:29033), Fe, charge 2, SMILES [Fe+2]
- Carboxymycobactin T (R=8 carbon, final carbon is carboxyl group) (MNXM8372; biggM:cmcbtt)

The same reaction in each source database:
- BiGG: 2 Fe2+ mitochondria + FMN C17H19N4O9P + 2 H+ + 2 Carboxymycobactin T (R=8 carbon, final carbon is carboxyl group) = Reduced FMN + 2 Iron(III) chelated carboxymycobactin T (R=8 carbon, final carbon is carboxyl group)

Names: Carboxymycobactin reductase fmn

Source identifiers: BiGG CMCBTFR2
MetaNetX MNXR155308
